MNXR134619: R06375

Reaction: (R)-carvone (MNXM1370994) = (1S,5S)-carveol (MNXM4886)
Not balanced or not checked.
Compounds:
- (R)-carvone (MNXM1370994; chebi:15400), C10H14O, charge 0, SMILES C=C(C)[C@@H]1CC=C(C)C(=O)C1
- (1S,5S)-carveol (MNXM4886; chebi:232), C10H16O, charge 0, SMILES C=C(C)[C@H]1CC=C(C)[C@@H](O)C1

The same reaction in each source database:
- ModelSEED rxn04241 (R06375): (4S,6S)-cis-Carveol = 2 H+ + Carvol
